MNXR186699: reaction in the MetaNetX namespace

Reaction: phylloquinone (MNXM1364296) + H(+) (MNXM1) + Red-Thioredoxin (MNXM741336) = phylloquinol (MNXM1364297) + Ox-Thioredoxin (MNXM729080)
Mass and charge balanced.
Compounds:
- phylloquinone (MNXM1364296; chebi:18067), C31H46O2, charge 0, SMILES CC1=C(C/C=C(\C)CCC[C@H](C)CCC[C@H](C)CCCC(C)C)C(=O)C2=C(C=CC=C2)C1=O
- H(+) (MNXM1; mnx:PROTON), H, charge 1, SMILES [H+]
- Red-Thioredoxin (MNXM741336; seedM:cpd28060), C10H14N4O4S2*4, charge 0, SMILES [*][NH2+]C(C[S-])C(=O)NC([*])C(=O)NC([*])C(=O)NC(CS)C([*])=O
- phylloquinol (MNXM1364297; chebi:28433), C31H48O2, charge 0, SMILES CC1=C(C/C=C(\C)CCC[C@H](C)CCC[C@H](C)CCCC(C)C)C(O)=C2C=CC=CC2=C1O
- Ox-Thioredoxin (MNXM729080; seedM:cpd27735), C10H13N4O4S2*4, charge 1, SMILES [*][NH2+]C1CSSCC(C([*])=O)NC(=O)C([*])NC(=O)C([*])NC1=O
EC numbers: 1.1.4.-

The same reaction in each source database:
- ModelSEED rxn46123: Vitamin K1 + Red-Thioredoxin = Phytonadiol + Ox-Thioredoxin
